Enzyme: KDM4C
Organism: Homo sapiens
Modification: demethylation
Protein name: Lysine-specific demethylase 4C

Substrates and sites (the sources may list a subunit or partner of the modifying enzyme):
- H3-3B: Lys10 [SIGNOR; PMID 29207681]; Lys37 [SIGNOR; PMID 29207681]
- H3-4: Lys10 [SIGNOR; PMID 29207681]; Lys37 [SIGNOR; PMID 29207681]
- H3C3: Lys10 [SIGNOR; PMID 29207681]; Lys37 [SIGNOR; PMID 29207681]